MNXR200931: reaction in the MetaNetX namespace

Reaction: 1-nonadecanoyl-sn-glycero-3-phosphocholine (MNXM69885) + 1,2-di-(9Z-octadecenoyl)-sn-glycero-3-phospho-(1'-sn-glycerol) (MNXM73867) = 1-nonadecanoyl-2-(9Z-octadecenoyl)-sn-glycero-3-phosphocholine (MNXM69900) + 1-(9Z-octadecenoyl)-sn-glycero-3-phospho-(1'-sn-glycerol) (MNXM739930)
Mass and charge balanced.
Compounds:
- 1-nonadecanoyl-sn-glycero-3-phosphocholine (MNXM69885; chebi:131989), C27H56NO7P, charge 0, SMILES CCCCCCCCCCCCCCCCCCC(=O)OC[C@@H](O)COP(=O)([O-])OCC[N+](C)(C)C
- 1,2-di-(9Z-octadecenoyl)-sn-glycero-3-phospho-(1'-sn-glycerol) (MNXM73867; chebi:75163), C42H78O10P, charge -1, SMILES CCCCCCCC/C=C\CCCCCCCC(=O)OC[C@H](COP(=O)([O-])OC[C@@H](O)CO)OC(=O)CCCCCCC/C=C\CCCCCCCC
- 1-nonadecanoyl-2-(9Z-octadecenoyl)-sn-glycero-3-phosphocholine (MNXM69900; chebi:172373), C45H88NO8P, charge 0, SMILES CCCCCCCC/C=C\CCCCCCCC(=O)O[C@H](COC(=O)CCCCCCCCCCCCCCCCCC)COP(=O)([O-])OCC[N+](C)(C)C
- 1-(9Z-octadecenoyl)-sn-glycero-3-phospho-(1'-sn-glycerol) (MNXM739930; chebi:72828), C24H46O9P, charge -1, SMILES CCCCCCCC/C=C\CCCCCCCC(=O)OC[C@@H](O)COP(=O)([O-])OC[C@@H](O)CO

The same reaction in each source database:
- Rhea 67516: 1-nonadecanoyl-sn-glycero-3-phosphocholine + 1,2-di-(9Z-octadecenoyl)-sn-glycero-3-phospho-(1'-sn-glycerol) = 1-nonadecanoyl-2-(9Z-octadecenoyl)-sn-glycero-3-phosphocholine + 1-(9Z-octadecenoyl)-sn-glycero-3-phospho-(1'-sn-glycerol)
